SUMO2 (SMT3 suppressor of mif two 3 homolog 2 (S. cerevisiae))
Signalling relations curated in SPIKE. Organism: Homo sapiens.

- Upstream: SENP3 inhibits (-) SUMO2 by protein degradation [Ouyang 2009, PMID 19394292]
- Downstream: SUMO2 activates (+) the regulation of SCN1A by HDAC1-LSD1-COREST by physical interaction, acting on KDM1A [Ouyang 2009, PMID 19394292]
- Downstream: SUMO2 activates (+) the regulation of SCN3A by HDAC1-LSD1-COREST by physical interaction, acting on RCOR1 [Ouyang 2009, PMID 19394292]
- Interacts with: RNF2 (Y2H) [PMID 17145710]; COX17 (Y2H) [PMID 17145710]; PIAS4 (IP) [PMID 15383276, 16713569]; LAMA4 (Y2H) [PMID 17145710]; CHN2 (Y2H) [PMID 16169070, 17145710]; PML (IP) [PMID 16713569]; RCOR1 (IP) [PMID 19394292]; BAP1 (Y2H) [PMID 16169070]; TIMP1 (Y2H) [PMID 16169070, 17145710]; SETDB1 (IP) [PMID 15383276, 16713569]; RANGAP1 (IP) [PMID 16189514]; PAFAH1B3 (Y2H) [PMID 16169070, 17145710]; DCHS1 (Y2H) [PMID 17145710]; NPM1 [PMID 18259216]; PSMD11 (Y2H) [PMID 17145710]; GUSBP1 (Y2H) [PMID 16169070]; ENOPH1 [PMID 15582666]; EVA1A (Y2H) [PMID 16169070, 17145710]; EEF1G (Y2H) [PMID 16169070, 17145710]; TWNK (Y2H) [PMID 16169070, 17145710]; CDKN2A [PMID 18259216]; MAF1 (IP) [PMID 16169070]; CHD3 (IP) [PMID 15383276, 16713569]; CRELD1 (Y2H) [PMID 16169070, 17145710]; PTPRS (Y2H) [PMID 17145710]
- Interacts with: HMX3 (Y2H) [PMID 16169070]; BMAL1 [PMID 18644859]; LEF1 [PMID 11731474]; VIM (IP) [PMID 16169070]; PLAUR (Y2H) [PMID 16169070, 17145710]; UBE2I (IP) [PMID 16713569, 17491593]; RERE (Y2H) [PMID 16169070]; EFNA1 (Y2H) [PMID 16169070, 17145710]; SRRT (Y2H) [PMID 16169070]